Organism: Homo sapiens

Complexes listed under this subunit:
[this subunit], JARID2 [PDB; PDB:4x3e]
[this subunit], LCOR [PDB; PDB:6v3x, PDB:6v3y]
[this subunit] x2 [PDB; PDB:5ttw, PDB:7p3j, PDB:6yvj, PDB:6sfb, PDB:7p3c, PDB:6sfc, PDB:6yvi, PDB:7p3g]

Subunit: EED